benzoylecgonine
Homo sapiens, Comparative Toxicogenomics Database, MeSH C005618

Interactions in context:
- CES1 protein results in increased chemical synthesis of benzoylecgonine (PMID 9311626)

Effects on cell and tissue processes:
- benzoylecgonine results in increased cell population proliferation, in Plasma Cells, B-Lymphocytes, Cell Line, Tumor (PMID 7782154)
